Published model mus_musculus: Lysine biosynthesis
Organism: an organism that the file does not name
5 reactions.
The model file names no subsystems; reactions are grouped by the subsystem or pathway that their identifiers have in BiGG, VMH, KEGG or MetaCyc, so a group may be only a fragment of its pathway.

- 2-Oxoglutarate_mt [cytosol] + L-2-Aminoadipate_mt [mitochondria] ⇌ L-Glutamate_mt [mitochondria] + 2-Oxoadipate_mt [cytosol]. L-2-Aminoadipate:2-oxoglutarate aminotransferase, no gene assigned.
- 2-Oxoglutarate + L-2-Aminoadipate ⇌ L-Glutamate + 2-Oxoadipate in the cytosol. L-2-Aminoadipate:2-oxoglutarate aminotransferase, no gene assigned.
- ATP + L-2-Aminoadipate → Pyrophosphate + L-2-Aminoadipate adenylate in the cytosol. L-2-Aminoadipate-6-semialdehyde:NAD(P)+ 6-oxidoreductase, no gene assigned.
- L-2-Aminoadipate adenylate + Holo-Lys2 → AMP + alpha-Aminoadipoyl-S-acyl enzyme in the cytosol. L-2-Aminoadipate-6-semialdehyde:NAD(P)+ 6-oxidoreductase, no gene assigned.
- NADPH + H+ + alpha-Aminoadipoyl-S-acyl enzyme → L-2-Aminoadipate 6-semialdehyde + Holo-Lys2 in the cytosol. L-2-Aminoadipate-6-semialdehyde:NAD(P)+ 6-oxidoreductase, no gene assigned.